MNXR143158: H6 mannosyltransferase, endoplasmic reticulum

Reaction: Dolichol phosphate, human uterine homolog (MNXM1107956) + 10 (trimannosyl),(phosphoethanolaminyl)-mannosyl-glucosaminyl-acylphosphatidylinositol (M4C) (MNXM7949) = Dolichyl phosphate D-mannose (MNXM2667) + 10 (dimannosyl),(phosphoethanolaminyl)-mannosyl-glucosylaminyl-acylphosphatidylinositol (H6) (MNXM5383)
Not balanced or not checked.
Compounds:
- Dolichol phosphate, human uterine homolog (MNXM1107956; biggM:dolp_U), C25H43O4P, charge -2, SMILES CC(C)=CCC/C(C)=C/CC/C(C)=C/CC/C(C)=C\CCC(C)CCOP(=O)([O-])[O-]
- (trimannosyl),(phosphoethanolaminyl)-mannosyl-glucosaminyl-acylphosphatidylinositol (M4C) (MNXM7949; biggM:m3emgacpail_hs)
- Dolichyl phosphate D-mannose (MNXM2667; sabiorkM:6903), C31H55O9P, charge 0, SMILES CC(C)=CCC/C(C)=C/CC/C(C)=C/CC/C(C)=C\CCC(C)CCOP(=O)(O)O[C@@H]1O[C@H](CO)[C@@H](O)[C@H](O)[C@@H]1O
- (dimannosyl),(phosphoethanolaminyl)-mannosyl-glucosylaminyl-acylphosphatidylinositol (H6) (MNXM5383; biggM:m2emgacpail_hs)

The same reaction in each source database:
- BiGG H6MTer_U (H6 mannosyltransferase, endoplasmic reticulum): H+ + 0.1 Dolichol phosphate, human uterine homolog + (trimannosyl),(phosphoethanolaminyl)-mannosyl-glucosaminyl-acylphosphatidylinositol (M4C) = 0.1 Dolichyl phosphate D-mannose, human uterine homolog + (dimannosyl),(phosphoethanolaminyl)-mannosyl-glucosylaminyl-acylphosphatidylinositol (H6)
